MNXR182582: Hexokinase

Reaction: alpha-D-galactose (MNXM1364486) + H(+) (MNXM1) + ATP (MNXM3) = ADP (MNXM40333) + D-Allose 6-phosphate (MNXM729665)
Mass and charge balanced.
Compounds:
- alpha-D-galactose (MNXM1364486; chebi:28061), C6H12O6, charge 0, SMILES OC[C@H]1O[C@H](O)[C@H](O)[C@@H](O)[C@H]1O
- H(+) (MNXM1; mnx:PROTON), H, charge 1, SMILES [H+]
- ATP (MNXM3; chebi:30616), C10H12N5O13P3, charge -4, SMILES NC1=NC=NC2=C1N=CN2[C@@H]1O[C@H](COP(=O)([O-])OP(=O)([O-])OP(=O)([O-])[O-])[C@@H](O)[C@H]1O
- ADP (MNXM40333; chebi:456216), C10H12N5O10P2, charge -3, SMILES NC1=NC=NC2=C1N=CN2[C@@H]1O[C@H](COP(=O)([O-])OP(=O)([O-])[O-])[C@@H](O)[C@H]1O
- D-Allose 6-phosphate (MNXM729665; keggC:C02962), C6H13O9P, charge 0, SMILES O=P(O)(O)OC[C@H]1OC(O)[C@H](O)[C@H](O)[C@@H]1O
EC numbers: 2.7.1.1 (hexokinase)

The same reaction in each source database:
- ModelSEED rxn38879 (Hexokinase; Glucokinase; HEXOKINASE-RXN.c.chlamyexp.ALPHA-D-GALACTOSE; Hexokinase type IV): ATP + alpha-D-Galactose = ADP + H+ + D-Hexose 6-phosphate
